Organism: Escherichia coli K-12 MG1655
Source: RegulonDB 14.5
Location: 842332-843258, forward strand
Promoter sequences: the transcription start is the capital letter

Genes in order:
1. rlmF (b0807): 23S rRNA m6A1618 methyltransferase

Transcription units:
- rlmF; activated by Nac. Weak evidence.

Operon: ybiN
